Reaction: GTP:mRNA guanylyltransferase
KEGG reaction R03828

## Equation
GTP + (5')ppPur-mRNA <=> Diphosphate + G(5')pppPur-mRNA

## Compounds
- Diphosphate (C00013, H4P2O7)
- GTP (C00044, C10H16N5O14P3)
- G(5')pppPur-mRNA (C02031, C20H31N5O23P4R(R1)(C5H8O6PR)n)
- (5')ppPur-mRNA (C02100, C10H19O16P3R(R1)(C5H8O6PR)n)

## Substrate-product pairs
- G(5')pppPur-mRNA / (5')ppPur-mRNA (RC00002)

## Enzymes
- mRNA guanylyltransferase (EC 2.7.7.50)

## Orthologs
- mRNA guanylyltransferase (CEG1, K00987): budding yeast CEG1
- mRNA-capping enzyme (RNGTT, K13917): human RNGTT; Arabidopsis AT3G09100, AT5G01290, AT5G28210

## Cross-references
- RHEA: 54595
